Pathway figure: Schematic describing the proposed role of MYC and CDKN1A in Wnt/Beta-catenin (CTNNB1) and angiopoietin pathway-dependent hyaloid vessel regression
Paper: Developmental vascular regression is regulated by a Wnt/β-catenin, MYC and CDKN1A pathway that controls cell proliferation and cell death. Gowri Nayak, et al. Development. 2018 Jun 15;145(12):dev154898. PMC6031408, F8
Automatic matches of the figure's words to Homo sapiens gene names (unchecked): WNT7B, LRP6, LRP5, CTNNB1, CDKN1A

Caption: Schematic describing the proposed role of MYC and CDKN1A in Wnt/β-catenin (CTNNB1) and angiopoietin pathway-dependent hyaloid vessel regression. This model describes the role of three cell types, macrophages, pericytes and VECs, in hyaloid vessel regression. Prior to the initiation of regression (A, maintenance phase) macrophages do not express Wnt7b. Through mechanisms not currently understood, Akt activity is sufficient to maintain cell survival during this phase. Regression phase (B) is initiated by the suppression of VEGFA expression by a light-response pathway (not shown) and by the upregulation of Wnt7b expression in macrophages. Expression of Wnt7b is dependent on expression of Ang2 in pericytes. Ang2 has the dual role of suppressing the activity of Akt to promote cell death but at the same time providing an alternative means with which to activate β-catenin and thus promote cell cycle entry. Myc is known to be positively regulated by β-catenin to promote cell cycle entry and cell death. The loss of both of these cellular responses in the hyaloid vessels of Myc conditional mutant VECs is consistent with these observations. In the hyaloid vessels, CDKN1A is crucial for regulating cell cycle progression and thus influences the balance between maintenance and regression. CDKN1A levels are suppressed by MYC but are also likely to be regulated directly via Akt-dependent phosphorylation.
